PRM3: pathway-derived functional interactions
Reactome functional interaction network. Organism: Homo sapiens.

PRM3 is acted on by [expression control] FOXA1, FOXA2, HNF4G, RXRA.